Pathway figure: Fibrillinopathies: New insights with focus on the paradigm of opposing phenotypes for both FBN1 and FBN2
Paper: The fibrillinopathies: New insights with focus on the paradigm of opposing phenotypes for both FBN1 and FBN2 . Silke Peeters, et al. Hum Mutat. 2022 Jul;43(7):815-831. PMC9322447, F3
Text mining of the figure suggests these Homo sapiens genes: MIR503, MIR1208, LAP, SMAD2, SMAD3, TGFBR1, TGFBR2, SMAD4, MMP2

Caption: Fibrillins control transforming growth factor beta (TGF‐β) signaling. Through the sequestration of the large latent complex (LLC), consisting of the small latent complex (SLC) and TGF‐β ligands, and the interactions with integrins on the cell surface, fibrillins control TGF‐β signaling. Both the noncanonical (or SMAD‐independent) pathway (blue) and the canonical (SMAD‐dependent) pathway (green) are depicted. Figure created with BioRender.com.
